# Protein arginine deiminase
Organism: Homo sapiens
Source: UniProt family, family

Members (5):
PADI1, PADI2, PADI3, PADI4, PADI6